3-Hydroxycarbamazepine (cpd16406) in ModelSEED biochemistry

formula C15H12N2O2, charge 0, mass 252.0; SMILES NC(=O)N1c2ccccc2C=Cc2ccc(O)cc21; InChIKey QQCFBZCATDIWTH-UHFFFAOYSA-N

KEGG C16602

Formed in:
- NADPH + O2 + H+ + Carbamazepine => H2O + NADP + 3-Hydroxycarbamazepine (rxn11841, EC 1.14.14.1)
Consumed in:
- 3-Hydroxycarbamazepine => 2,3-Dihydroxycarbamazepine (rxn11843)